OptFlux repository model iSR432: Central Metabolism
Organism: an organism that the file does not name
1 reaction.

1. pyruvatesynthase (POR3), EC 1.2.7.1
   2-Oxobutanoate + CoA + 2 Ferredoxin (oxidized) 2[4Fe-4S] ⇌ CO2 + 2 Ferredoxin (reduced) 2[4Fe-4S] + H+ + Propanoyl-CoA  (cytosol)